Reaction class: C1x-C1y:*-N1a:C1y+C5x-C1y+C1y; C5x-C1y:*-*:C1x+C1y+O5x-C1y+C1y+O1a
KEGG reaction class RC02360 (atom-type changes at the reaction centre, the different atoms and the matched atoms)

Substrate-product pairs:
  dTDP-4-amino-4,6-dideoxy-D-glucose / dTDP-3-oxo-4,6-dideoxy-D-glucose

Reactions:
  dTDP-4-amino-4,6-dideoxy-D-glucose + S-Adenosyl-L-methionine + Reduced acceptor <=> dTDP-3-oxo-4,6-dideoxy-D-glucose + Ammonia + L-Methionine + 5'-Deoxyadenosine + Acceptor (R08583)

Pathways:
  Polyketide sugar unit biosynthesis (rn00523)
  Metabolic pathways (rn01100)
  Biosynthesis of secondary metabolites (rn01110)
  Biosynthesis of nucleotide sugars (rn01250)

Orthologs:
  dTDP-4-amino-4,6-dideoxy-D-glucose ammonia-lyase [EC:4.3.1.30] (K13309)
